Relations between molecules in a Homo sapiens pathway from INOH.
Pathway Commons derived these pairs by rule from the database's reactions. Any PMIDs belong to those reactions, and may not test the pair. Where INOH names a whole class, such as kinases, every member is listed, tested or not.

- N6,N6,N6-Trimethyl-L-lysine is consumed under control of TMLHE.
- 2-Oxo-glutaric acid is consumed under control of AASS, BBOX1, TMLHE.
- Each of acceptor, glutaryl-CoA is consumed under control of GCDH.
- 3-hydroxy-N(6),N(6),N(6)-trimethyl-L-lysine is consumed under control of SHMT1, SHMT2 [PMID 627563].
- L-lysine is consumed under control of AASS.
- 4-(trimethylammonio)butanoic acid is consumed under control of BBOX1.
- N6,N6,N6-Trimethyl-L-lysine is used to produce 3-hydroxy-N(6),N(6),N(6)-trimethyl-L-lysine, L-lysine.
- 2-Oxo-glutaric acid is used to produce 3-hydroxy-N(6),N(6),N(6)-trimethyl-L-lysine, Carnitine, L-lysine, L-saccharopine, succinic acid.
- acceptor is used to produce Crotonoyl-CoA; hydrogen donor [PMID 423207, 1976062, 8301571, 14004224, 14257634, 15734728].
- glutaryl-CoA is used to produce Crotonoyl-CoA, hydrogen donor.
- 3-hydroxy-N(6),N(6),N(6)-trimethyl-L-lysine is used to produce 4-trimethylammoniobutanal, glycine [PMID 627563].
- L-lysine is used to produce L-saccharopine.
- 4-(trimethylammonio)butanoic acid is used to produce Carnitine, succinic acid.
- AASS controls production of L-saccharopine [PMID 6434529, 10775527].
- BBOX1 controls production of Carnitine [PMID 21439360]; succinic acid.
- GCDH controls production of Crotonoyl-CoA, hydrogen donor.
- SHMT1 controls production of glycine [PMID 627563, 8505317, 8611185, 9038835]; 4-trimethylammoniobutanal [PMID 627563, 3110140, 6795186, 11802770].
- SHMT2 controls production of glycine [PMID 627563, 8505317, 8611185, 9038835]; 4-trimethylammoniobutanal [PMID 627563].
- TMLHE controls production of 3-hydroxy-N(6),N(6),N(6)-trimethyl-L-lysine [PMID 627563, 11431483, 11802770]; L-lysine.
- N6,N6,N6-Trimethyl-L-lysine reacts with 2-Oxo-glutaric acid.
- 2-Oxo-glutaric acid reacts with 4-(trimethylammonio)butanoic acid, L-lysine, N6,N6,N6-Trimethyl-L-lysine.
- 2-Oxo-glutaric acid reacts with 4-(trimethylammonio)butanoic acid, L-lysine.
- acceptor reacts with glutaryl-CoA.

Genes (6): AASS, BBOX1, GCDH, SHMT1, SHMT2, TMLHE
Small molecules (14): 2-Oxo-glutaric acid; 3-hydroxy-N(6),N(6),N(6)-trimethyl-L-lysine; 4-(trimethylammonio)butanoic acid; 4-trimethylammoniobutanal; Carnitine; Crotonoyl-CoA; L-lysine; L-saccharopine; N6,N6,N6-Trimethyl-L-lysine; acceptor; glutaryl-CoA; glycine; hydrogen donor; succinic acid

Pathway: Lysine degradation ( Lysine degradation )